Reconstruction of a GEM for S
Model-driven exploration of lactose and galactose metabolism via an oxidoreductive pathway in Sungouiella intermedia for cell factory applications. Kameshwara V. R. Peri, et al. Microb Cell Fact. 2026;25(NA). PMC12930983, F3

Reconstruction of a GEM for S. intermedia. A Reconstruction of the Sint-GEM using draft model for S. intermedia based on yeast8 and gene orthology predictions. Data-driven manual curation and git-based version control yielded a high-quality GEM adhering to standard modeling practices. Sint-GEM consists of 1070 genes, 3991 reactions, 2759 metabolites and 14 cellular compartments. B Representation of lactose and galactose metabolism in Sint-GEM. Curation of the oxidoreductive pathway in Sint-GEM involved addition of L-xylo-3-hexulose reductase reaction connecting L-xylo-3-hexulose with D-sorbitol (indicated with black arrows). Additionally, cofactor usage of galactose reductase was incorporated into the model according to experimental results
